BioModels BIOMD0000000079: Goldbeter2006_weightCycling

Organism: Homo sapiens
Publication: PMID 16595882
Annotated as: GO:0040014

This model is according to the paper of A model for the dynamics of human weight cycling by A. Goldbeter 2006.The figure3 (A) and (B) have been reproduced by Copasi 4.0.19(development) and SBMLodeSolver.The writer of the paper did not specify any units for the metabolites, so the creator of the model did not define the units as well.Both Q and R are normalized to vary between 0 and 1.

Compartments: body (size 1)

Species
- P: initial 0.43. body weight
- Q: initial 0.8. dietary intake
- R: initial 0.55. degree of resolution measuring cognitive restraint

Reactions
1. Increase of  P: (nothing) => P
   modifier: Q (raises the rate)
   rate = body * function_0(a, Q)
   with a = 0.1
   GO:0040018, GO:0035264
2. Decrease of P: P => (nothing)
   rate = function_1(V, P, Km)
   with V = 0.1, Km = 0.2
   GO:0040015
3. Increase of Q: (nothing) => Q
   rate = function_2(V1, Q, K1)
   with V1 = 1, K1 = 0.01
   GO:0007631
4. Decrease of Q: Q => (nothing)
   modifier: R (raises the rate)
   rate = function_3(V2, R, Q, K2)
   with V2 = 1.5, K2 = 0.01
   GO:0002023
5. Increase of R: (nothing) => R
   modifier: P
   rate = function_4(P, V3, R, k3)
   with V3 = 6, k3 = 0.01
   GO:0048520
6. Decrease of R: R => (nothing)
   rate = function_1(V, R, Km)
   with V = 2.5, Km = 0.01
   GO:0048521

Functions
- function_4(P, V3, R, k3) = P * V3 * (1 - R) / (k3 + 1 - R)
- function_3(V2, R, Q, K2) = V2 * R * Q / (K2 + Q)
- function_2(V1, Q, K1) = V1 * (1 - Q) / (K1 + 1 - Q)
- function_1(V, substrate, Km) = V * substrate / (Km + substrate)
- function_0(a, Q) = a * Q